Organism: Salmonella choleraesuis (strain SC-B67)

Member: Cobalamin biosynthesis protein CbiB, gene cbiB (SCH_2042), UniProt Q57MW3
  Location: Cell membrane; Multi-pass membrane protein
  Function: Converts cobyric acid to cobinamide by the addition of aminopropanol on the F carboxylic group. However, the true cosubstrate could be (R)-1-amino-2-propanol O-2-phosphate, leading to cobinamide phosphate.
  Evidence for the pathway: by sequence model
Member: Cobalt transport protein CbiN, gene cbiN (SCH_2030), UniProt Q57MX5
  Location: Cell inner membrane; Multi-pass membrane protein
  Function: Part of the energy-coupling factor (ECF) transporter complex CbiMNOQ involved in cobalt import.
  Evidence for the pathway: by sequence model
Member: Cobyric acid synthase, gene cobQ (SCH_2027), UniProt Q57MX8
  Function: Catalyzes amidations at positions B, D, E, and G on adenosylcobyrinic A,C-diamide. NH(2) groups are provided by glutamine, and one molecule of ATP is hydrogenolyzed for each amidation.
  Evidence for the pathway: by sequence model

Sub-pathway: precorrin-2 from uroporphyrinogen III
Step 1 of 1: Siroheme synthase, gene cysG (SCH_3411), UniProt Q57IZ5, EC 2.1.1.107, 1.3.1.76, 4.99.1.4
  uroporphyrinogen III + 2 S-adenosyl-L-methionine = precorrin-2 + 2 S-adenosyl-L-homocysteine + H(+) [RHEA:32459]
  precorrin-2 + NAD(+) = sirohydrochlorin + NADH + 2 H(+) [RHEA:15613]
  siroheme + 2 H(+) = sirohydrochlorin + Fe(2+) [RHEA:24360]
  Evidence for the pathway: by sequence model

Sub-pathway: sirohydrochlorin from precorrin-2
Step 1 of 1: Siroheme synthase, gene cysG (SCH_3411), UniProt Q57IZ5, EC 2.1.1.107, 1.3.1.76, 4.99.1.4
  uroporphyrinogen III + 2 S-adenosyl-L-methionine = precorrin-2 + 2 S-adenosyl-L-homocysteine + H(+) [RHEA:32459]
  precorrin-2 + NAD(+) = sirohydrochlorin + NADH + 2 H(+) [RHEA:15613]
  siroheme + 2 H(+) = sirohydrochlorin + Fe(2+) [RHEA:24360]
  Function: Multifunctional enzyme that catalyzes the SAM-dependent methylations of uroporphyrinogen III at position C-2 and C-7 to form precorrin-2 via precorrin-1. Then it catalyzes the NAD-dependent ring dehydrogenation of precorrin-2 to yield sirohydrochlorin. Finally, it catalyzes the ferrochelation of sirohydrochlorin to yield siroheme.
  Evidence for the pathway: by sequence model

Sub-pathway: cob(II)yrinate a,c-diamide from sirohydrochlorin (anaerobic route)
Step 6 of 10: Cobalt-precorrin-5B C(1)-methyltransferase, gene cbiD (SCH_2040), UniProt Q57MW5, EC 2.1.1.195
  Co-precorrin-5B + S-adenosyl-L-methionine = Co-precorrin-6A + S-adenosyl-L-homocysteine [RHEA:26285]
  Function: Catalyzes the methylation of C-1 in cobalt-precorrin-5B to form cobalt-precorrin-6A.
  Evidence for the pathway: by sequence model

Sub-pathway: adenosylcobalamin from cob(II)yrinate a,c-diamide
Step 7 of 7: Adenosylcobinamide-GDP ribazoletransferase, gene cobS (SCH_2025), UniProt Q57MY0, EC 2.7.8.26
  alpha-ribazole + adenosylcob(III)inamide-GDP = adenosylcob(III)alamin + GMP + H(+) [RHEA:16049]
  alpha-ribazole 5'-phosphate + adenosylcob(III)inamide-GDP = adenosylcob(III)alamin 5'-phosphate + GMP + H(+) [RHEA:23560]
  Cofactors: Mg(2+)
  Location: Cell inner membrane; Multi-pass membrane protein
  Evidence for the pathway: by sequence model

Pathway: adenosylcobalamin biosynthesis (cofactor biosynthesis) in Salmonella choleraesuis (strain SC-B67).
